(R)-pantothenate biosynthesis in Xanthomonas oryzae pv. oryzae (strain MAFF 311018)

Class: Cofactor biosynthesis

Sub-pathway: (R)-pantoate from 3-methyl-2-oxobutanoate
Step 1 of 2: 3-methyl-2-oxobutanoate hydroxymethyltransferase, gene panB (XOO2245), UniProt Q2P377, EC 2.1.2.11
  (6R)-5,10-methylene-5,6,7,8-tetrahydrofolate + 3-methyl-2-oxobutanoate + H2O = 2-dehydropantoate + (6S)-5,6,7,8-tetrahydrofolate [RHEA:11824]
  Cofactors: Mg(2+)
  Location: Cytoplasm
  Function: Catalyzes the reversible reaction in which hydroxymethyl group from 5,10-methylenetetrahydrofolate is transferred onto alpha-ketoisovalerate to form ketopantoate.
  Evidence for the pathway: by sequence model

Sub-pathway: beta-alanine from L-aspartate
Step 1 of 1: Aspartate 1-decarboxylase, gene panD (XOO2243), UniProt Q2P379, EC 4.1.1.11
  L-aspartate + H(+) = beta-alanine + CO2 [RHEA:19497]
  Cofactors: pyruvate
  Location: Cytoplasm
  Evidence for the pathway: by sequence model

Sub-pathway: (R)-pantothenate from (R)-pantoate and beta-alanine
Step 1 of 1: Pantothenate synthetase, gene panC (XOO2244), UniProt Q2P378, EC 6.3.2.1
  (R)-pantoate + beta-alanine + ATP = (R)-pantothenate + AMP + diphosphate + H(+) [RHEA:10912]
  Location: Cytoplasm
  Evidence for the pathway: by sequence model
